A lipid-related gene of Danio rerio (LIPID MAPS Proteome Database).

Catalytic Activity: Palmitoyl-CoA + [protein]-L-cysteine = [protein]-S-palmitoyl-L-cysteine + CoA.
Similarity: Belongs to the DHHC palmitoyltransferase family.
Similarity: Contains 1 DHHC-type zinc finger.
Similarity: Contains 6 ANK repeats.
Similarity: Contains DHHC-type zinc finger.
GO function: protein-cysteine S-palmitoyltransferase activity (IEA); zinc ion binding (IEA)
GO component: integral component of membrane (IEA)
Domains: Ankyrin repeat; Ankyrin repeat-containing domain; Zinc finger, DHHC-type, palmitoyltransferase

Together, these records describe zdhhc17, zinc finger, DHHC-type containing 17 (Danio rerio).